Application of Nucleic Acid Frameworks in the Construction of Nanostructures and Cascade Biocatalysts: Recent Progress and Perspective
Application of Nucleic Acid Frameworks in the Construction of Nanostructures and Cascade Biocatalysts: Recent Progress and Perspective. Gan Zhu, et al. Front Bioeng Biotechnol. 2021;9:792489. PMC8777461, F6

Construction of efficient violacein biosynthesis pathway with five-enzyme complexes based on DNA scaffolds and dCas9 proteins, which bind with specific dsDNA sequences under the guidance of different guide RNAs. VioA: Flavin-dependent L-tryptophan oxidase; VioB: 2-Imino-3-(indol-3-yl) propanoate dimerase; VioC: Violacein synthase; VioD: Protodeoxyviolaceinate monooxygenase; VioE: Violacein biosynthetic enzyme.
